Organism: Rattus norvegicus
Source: PhosphoSitePlus regulatory sites

Modified sites with a known effect (1):
- S55 phosphorylation: TSRSLYSsSPGGAYV | domain Filament_head | process: cytoskeletal reorganization | note: Vimentin is phosphorylated during S55 during mitosis and is not affected by nestin. | PMID 12686602

Protein: Vim (vimentin)
Protein type: Cytoskeletal; Motility/polarity/chemotaxis
UniProt: P31000
